The Stefin B Pore-forming Protein (Stefin B) Family (TC 1.C.91)
============================================================

Transporter Classification Database family. Class 1: Channels/Pores; subclass 1.C: Pore-Forming Toxins (Proteins and Peptides).

Human stefin B, from the family of cystatins, is a model amyloidogenic protein to study the mechanism of amyloid fibril formation and cytotoxicity. Interaction of the protein's prefibrillar oligomers/aggregates with predominantly acidic phospholipid membranes is known to correlate with cellular toxicity. Rabzelj et al. (2008) studied membrane interaction of the prefibrillar and native states for three variants: Y31 isoform, the wild-type protein and the G4R mutant. The G4R mutant is observed in progressive myoclonus epilepsy type 1. Wild-type stefin B and the Y31 isoform are able to form pores in planar lipid bilayers, whereas G4R destroys the bilayer by a non pore-forming process. Similarities to other amyloidogenic proteins have been considered (Rabzelj et al., 2008).